7 reactions in ModelSEED biochemistry, ordered through shared intermediates.

1. rxn23822 | RXN-2946.c | ATP + L-Aspartate + Indoleacetate <=> PPi + AMP + H+ + IAA-Asp | EC 6.3.-.-; dG'0 -8.9 +/- 0.6 kcal/mol (eQuilibrator)
2. rxn23843 | RXN-3184.c | IAA-Asp => 2-oxindole-3-acetyl-asp
3. rxn25367 | RXN-9097.c | 2-oxindole-3-acetyl-asp + Glucosylated-Glucose-Acceptors <=> OxIAA-Asp-N-Glc + Non-Glucosylated-Glucose-Acceptors | EC 2.4.1.-
4. rxn25373 | RXN-9102.c | OxIAA-Asp-N-Glc + Glucosylated-Glucose-Acceptors <=> OxIAA-Asp-N-Glc-Glc + Non-Glucosylated-Glucose-Acceptors | EC 2.4.1.-
5. rxn41433 | unnamed reaction | (nothing) => IAA-Asp
6. rxn42746 | unnamed reaction | OxIAA-Asp-N-Glc + Glucosylated-Glucose-Acceptors <=> OxIAA-Asp-N-Glc-Glc
7. rxn48500 | unnamed reaction | 2-oxindole-3-acetyl-asp + Glucosylated-Glucose-Acceptors <=> OxIAA-Asp-N-Glc

The MetaCyc pathway above is indole-3-acetate inactivation VI.
Classes: Indole-3-acetate Inactivation; Inactivation; Activation/Inactivation/Interconversion